MNXR184969: [ribosomal protein bS18]-alanine N-acetyltransferase

Reaction: S18-N-terminal-L-alanine + acetyl-CoA = CoA
Not balanced or not checked.
EC numbers: 2.3.1.266 ([ribosomal protein bS18]-alanine N-acetyltransferase)

The same reaction in each source database:
- ModelSEED rxn43107: Acetyl-CoA + S18-N-terminal-L-alanine = CoA + H+
